Transforming growth factor B (TGFB)-induced activation of the PI3K-Akt pathway
Non-Smad Signaling Pathways of the TGF-β Family. Ying E. Zhang. Cold Spring Harb Perspect Biol. 2017 Feb;9(2):a022129. PMC5287080, F3

Transforming growth factor β (TGF-β)-induced activation of the PI3K-Akt pathway. TGF-β can induce PI3K and Akt activation, possibly through interaction of the p85 subunit of PI3K with the TGF-β receptors. Activated Akt then controls translational responses through mTOR1 and S6K, or directly acts on the translational responses by inducing phosphorylation of hnRNPE. TGF-β also induces activation of mTORC2, which contributes to enhanced Akt activation and forms a reinforcing feedback loop in PI3K-Akt activation. These non-Smad-mediated translational responses collaborate with Smad-mediated transcriptional responses during epithelial-to-mesenchymal transition (EMT), but can antagonize Smad-mediated transcription responses during growth arrest or apoptosis. Akt can regulate Smad3 activity by sequestering Smad3 in the cytoplasm or inhibiting GSK3β-mediated Smad3 phosphorylation and degradation. Akt can also regulate apoptosis or EMT by directly phosphorylating FoxO or Twist1 or inducing Snail phosphorylation by GSK3β.

Possible Homo sapiens genes, matched automatically to the figure's text: SMAD3, SMAD4, TWIST1
